SynGO synapse annotation of Prkn
Organism: Rattus norvegicus
Type: Gene Ontology causal activity model
Rationale: Fig.3: "Parkin immunoreactivity in neurons" - "Parkin immunoreactivity was also detected in dendrites (arrows in B) and nerve terminals (arrowhead in B) at the level a symmetric synapse on the upper part of the nerve terminal. Within these cellular compartments, Parkin immunoreactivity was also associated with synaptic vesicles (arrow in B), where the staining appeared weaker, however. Furthermore, not all nerve terminals were Parkin immunopositive." - "In Parkin-immunostained terminals, labeling was present in the pre- and post-synaptic elements of the synapse (Fig. 3B). Yet, staining intensity was lower in pre-synaptic elements than in post-synaptic elements.". Experimental description: - "Parkin in the rat brain"
Gene products: Prkn

Annotated activities:
1. activity of Prkn [electron microscopy, immunodetection assay: PMID 15480834]
   occurs in: postsynapse (part of midbrain) [PMID 15480834]
2. activity of Prkn [electron microscopy, immunodetection assay: PMID 15480834]
   occurs in: postsynapse (part of dorsal plus ventral thalamus) [PMID 15480834]
3. activity of Prkn [electron microscopy, immunodetection assay: PMID 15480834]
   occurs in: postsynapse (part of brainstem) [PMID 15480834]